SNORD9 (Homo sapiens): relations recorded in Comparative Toxicogenomics Database

SNORD9 is affected by aflatoxin B1 [PMID 30157460]; doxorubicin [PMID 29803840]; perfluorononanoic acid [PMID 32588087].